# microRNA let-7
KEGG ortholog K16980
Symbol: MIRLET7

[Pathways]
* Axon regeneration (map04361)
* MicroRNAs in cancer (map05206)
* Chemical carcinogenesis - receptor activation (map05207)

[Functional classification]
* KEGG Orthology (KO) > Brite Hierarchies > Protein families: signaling and cellular processes > Exosome
* KEGG Orthology (KO) > Brite Hierarchies > RNA family > Non-coding RNAs
* Exosome > Exosomal RNA > Exosomal RNA of breast milk
* Exosome > Exosomal RNA > Exosomal RNA of saliva
* Exosome > Exosomal RNA > Exosomal RNA of ovarian cancer cells
* Exosome > Exosomal RNA > Exosomal RNA of renal carcinoma cells
* Exosome > Exosomal RNA > Exosomal RNA of other cancer cells
* Non-coding RNAs > Other eukaryotic RNA > Micro RNA

[Genes in model organisms]
* Homo sapiens (human): MIRLET7A1, MIRLET7A2, MIRLET7A3, MIRLET7B, MIRLET7C, MIRLET7D, MIRLET7E, MIRLET7F1, MIRLET7F2, MIRLET7G, MIRLET7I, MIR98
* Mus musculus (house mouse): Mir7j, Mir7k, Mirlet7a-1, Mirlet7b, Mirlet7c-1, Mirlet7d, Mirlet7e, Mirlet7g, Mirlet7i, Mirlet7f-1, Mirlet7f-2, Mir98, Mirlet7a-2, Mirlet7c-2
* Drosophila melanogaster (fruit fly): mir-let7
* Caenorhabditis elegans (nematode): let-7
* Rattus norvegicus (rat): Mirlet7d, Mirlet7a-2, Mirlet7b, Mirlet7e, Mirlet7f2, Mirlet7i, Mir98, Mirlet7c-1, Mirlet7a1, Mirlet7c-2, Mirlet7f-1os, Mirlet7f-1, Mir3596b, Mir3596c, Mir3596a, Mirlet7g
* Danio rerio (zebrafish): mirlet7a-1, mirlet7a-2, mirlet7a-3, mirlet7a-4, mirlet7a-5, mirlet7a-6, dre-let-7b, mirlet7c-1, mirlet7c-2, mirlet7d-1, mirlet7d-2, mirlet7f, mirlet7g-1, mirlet7g-2, dre-let-7h, dre-let-7i, mirlet7j, dre-let-7e

[References]
* Peter ME. Let-7 and miR-200 microRNAs: guardians against pluripotency and cancer progression. Cell Cycle 8:843-52 (2009) doi:10.4161/cc.8.6.7907
* Lagos-Quintana M et al. Identification of novel genes coding for small expressed RNAs. Science 294:853-8 (2001) doi:10.1126/science.1064921
* Johnson SM et al. RAS is regulated by the let-7 microRNA family. Cell 120:635-47 (2005) doi:10.1016/j.cell.2005.01.014
* Law YY et al. miR-let-7c-5p and miR-149-5p inhibit proinflammatory cytokine production in osteoarthritis and rheumatoid arthritis synovial fibroblasts. Aging (Albany NY) 13:17227-17236 (2021) doi:10.18632/aging.203201
* Siragam V et al. MicroRNA miR-98 inhibits tumor angiogenesis and invasion by targeting activin receptor-like kinase-4 and matrix metalloproteinase-11. Oncotarget 3:1370-85 (2012) doi:10.18632/oncotarget.717
